Regulog: GabR - Ralstonia
Species: Ralstonia
Database: RegPrecise 3
Biological process: Gamma-aminobutyrate utilization
Effector: Gamma-aminobutyric acid
Regulator family: GntR/MocR
Regulator type: Transcription factor
Genomes: Cupriavidus taiwanensis (7 genes); Ralstonia metallidurans CH34 (6 genes); Ralstonia solanacearum GMI1000 (6 genes); Ralstonia eutropha H16 (2 genes); Ralstonia pickettii 12J (6 genes)
Most common sites: AGTGGCTC-(15)-ATATGGAC-(8)-GGTACCAA, CTTGCTTC-(15)-AGGGATTC-(8)-GGGGCAAG, ATTGGCTC-(15)-ATTGGGTC-(10)-GGGCCAAT, AATGGCTC-(15)-ATTGGGTC-(8)-AAGACCAT, ATTGGCAC-(15)-AGCGGTAC-(9)-GGGCCAAG, AGTGGTTC-(15)-ATTGGGTC-(10)-GAGCCAAT

Regulated gene orthologs, most conserved first:
- gabT (Gamma-aminobutyrate:alpha-ketoglutarate aminotransferase (EC 2.6.1.19)): 5 of 5 genomes (RALTA_A1422, Rmet_1618, RSc0029, H16_B0981, Rpic_3721)
- gabD (Succinate-semialdehyde dehydrogenase [NADP+] (EC 1.2.1.16)): 4 of 5 genomes (RALTA_A1423, RSc0028, H16_B0982, Rpic_3722)
- argE (Acetylornithine deacetylase/succinyl-diaminopimelate desuccinylase family): 2 of 5 genomes (RALTA_A1417, Rmet_1610)
- ddpA (ABC-type peptide transport system, permease component): 2 of 5 genomes (RALTA_A1418, Rmet_1614)
- dppB (ABC-type peptide transport system, permease component): 2 of 5 genomes (RALTA_A1419, Rmet_1615)
- dppC (ABC-type peptide transport system, periplasmic component): 2 of 5 genomes (RALTA_A1420, Rmet_1616)
- dppD (ABC-type peptide transport system, ATP-binding component): 2 of 5 genomes (RALTA_A1421, Rmet_1617)
- gbtA (Predicted gamma-aminobutyrate ABC transporter, ATP-binding component): 2 of 5 genomes (RS02922, Rpic_1467)
- gbtD (Predicted gamma-aminobutyrate ABC transporter, periplasmic binding protein): 2 of 5 genomes (RS02921, Rpic_1468)
- gbtB (Predicted gamma-aminobutyrate ABC transporter, permease component): 2 of 5 genomes (RS02920, Rpic_1469)
- gbtC (Predicted gamma-aminobutyrate ABC transporter, permease component): 2 of 5 genomes (RS02919, Rpic_1470)
